Reaction: 5-chloro-trans-dienelactone + chloride = (2Z,4Z)-2,3-dichloromuconate
Mass and charge balanced.

The same reaction in each source database:
- ModelSEED: 2,3-dichloro-cis,cis-muconate = Cl- + 5-chloro-4-carboxymethylene-but-2-en-4-olide

Names: RXN-9886.c

Source identifiers: ModelSEED rxn25912
MetaNetX MNXR177599
